Thromboxane A2 receptor signaling (part 1 of 2)
Source: NCI Pathway Interaction Database, through Pathway Commons. Organism: Homo sapiens.
These relations were computed from reaction records, so a cited paper may support only one of the underlying steps.

Binary relations derived from the pathway's reactions:
- Ca ++ affects RHOA [PMID 9029085, 9182672, 9600933, 10779358, 10980705, 11443056 and 17 more].
- prostaglandin I2 affects PRKACA [PMID 10827090, 11389883, 17548511]; PTGIR.
- prostaglandin D2 affects PRKACA [PMID 10827090, 11389883, 17548511]; PTGDR.
- thromboxane A2 affects ARR3, ARRB2, RAB11A; PRKCZ [PMID 11748077]; SYK [PMID 11940607, 12038794, 14624447, 16859489]; TBXA2R [PMID 21172430].
- GTP affects AKT1 [PMID 8524413, 8617294, 8978681, 9065430, 9108028, 9109420 and 14 more]; ARHGEF1 [PMID 9600933, 10480888, 11526402, 16595906]; ARR3 [PMID 10085139, 12626493, 14976202, 15845539]; ARRB2, TBXA2R [PMID 10085139, 12626493, 14976202, 15845539, 16956790]; BLK, FGR, HCK, LYN, YES1 [PMID 11160627, 11230698, 11709084, 11726541, 17349748]; FYN [PMID 11160627, 11230698, 11709084, 11726541, 11777936, 17349748 and 1 more]; LCK [PMID 1655887, 2470098, 7509794, 8025955, 8642247, 9029085 and 17 more]; MAPK11 [PMID 7592586, 8636072, 8798750, 9169478, 9362518, 10066828 and 13 more]; MAPK14 [PMID 7592586, 7693711, 7839144, 7914033, 7997261, 8622669 and 35 more]; PLCB2 [PMID 1328213, 8316840, 9115251, 9799233, 10212262, 10766244 and 6 more]; SRC [PMID 7513258, 10397732, 10675331, 11136732, 11160627, 11230698 and 18 more].
- 3',5'-cyclic GMP affects PRKG1; TBXA2R [PMID 9560198, 9915793, 11516166, 14530262, 17466390].
- nitric oxide affects PRKG1 [PMID 14530262, 17466390].
- sphingosine 1-phosphate affects BLK, FGR, FYN, HCK, LCK, LYN, YES1 [PMID 11160627, 11230698, 11709084, 11726541, 17349748]; SRC [PMID 11160627, 11230698, 11709084, 11726541, 17158356, 17349748].
- ARHGEF1 changes the state of RHOA [PMID 1907371, 7479768, 7721814, 7753201, 8276860, 8297393 and 134 more].
- Each of BCL6, BCR, EDNRA, EDNRB changes the state of ARFGAP1 [PMID 1319997, 2558572, 3144974, 8474027, 9388229, 15143197 and 2 more]; CALM1, CALM2, CALM3 [PMID 1319997, 2558572, 3144974, 8474027, 12429574, 15143197 and 4 more]; CHN2 [PMID 1319997, 2558572, 3144974, 8474027, 15143197, 16452634 and 2 more]; HRAS [PMID 1319997, 1379346, 2558572, 3144974, 7637786, 7684828 and 32 more]; KRAS [PMID 1319997, 2558572, 3144974, 8474027, 10918068, 12782630 and 4 more]; NFATC2 [PMID 1319997, 2558572, 3144974, 8474027, 15117942, 15143197 and 2 more]; NRAS [PMID 1319997, 1379346, 2558572, 3144974, 8474027, 9228027 and 12 more]; PRKCA [PMID 1319997, 2558572, 3144974, 8319594, 8474027, 8486706 and 10 more]; PRKCB, PRKCG [PMID 1319997, 2558572, 3144974, 8319594, 8474027, 9296496 and 4 more]; PRKCD [PMID 1319997, 2558572, 3144974, 7935392, 8319594, 8474027 and 8 more]; PRKCE [PMID 1319997, 2558572, 3144974, 7737351, 8319594, 8474027 and 8 more]; PRKCH [PMID 1319997, 2558572, 3144974, 8319594, 8474027, 15143197 and 2 more]; PRKCQ [PMID 1319997, 2558572, 3144974, 3919143, 8319594, 8474027 and 8 more]; PRRT2 [PMID 1319997, 2558572, 3144974, 8474027, 10342794, 11532940 and 3 more]; RASGRP1 [PMID 1319997, 2558572, 3144974, 8474027, 9819387, 15143197 and 3 more]; RASGRP2 [PMID 1319997, 2558572, 3144974, 8474027, 10918068, 14702343 and 3 more]; RRAS [PMID 1319997, 2558572, 3144974, 8474027, 9228027, 10777492 and 10 more]; TRPC3 [PMID 1319997, 2558572, 3144974, 8474027, 10677043, 15143197 and 2 more].
- Each of BLK, FGR changes the state of EGF [PMID 11160627]; PRKCA [PMID 1708307, 8125934, 8316840, 8319594, 8486706, 8903320 and 22 more]; PRKCB, PRKCG [PMID 1708307, 8125934, 8316840, 8319594, 8903320, 9115251 and 16 more]; PRKCD [PMID 1708307, 7935392, 8125934, 8316840, 8319594, 8903320 and 21 more]; PRKCE [PMID 1708307, 7737351, 8125934, 8316840, 8319594, 8486706 and 20 more]; PRKCH [PMID 1708307, 8125934, 8316840, 8319594, 8903320, 9115251 and 14 more]; PRKCQ [PMID 1708307, 3919143, 8125934, 8316840, 8319594, 8903320 and 20 more].
- BLNK changes the state of ARFGAP1 [PMID 1319997, 1708307, 2558572, 3144974, 8125934, 8316840 and 21 more]; CALM1, CALM2, CALM3 [PMID 1319997, 1708307, 2558572, 3144974, 8125934, 8316840 and 23 more]; CHN2 [PMID 1319997, 1708307, 2558572, 3144974, 8125934, 8316840 and 21 more]; HRAS [PMID 1319997, 1379346, 1708307, 2558572, 3144974, 7637786 and 51 more]; KRAS [PMID 1319997, 1708307, 2558572, 3144974, 8125934, 8316840 and 23 more]; NFATC2 [PMID 1319997, 1708307, 2558572, 3144974, 8125934, 8316840 and 21 more]; NRAS [PMID 1319997, 1379346, 1708307, 2558572, 3144974, 8125934 and 31 more]; PRKCA [PMID 1319997, 1374290, 1376928, 1599430, 1705565, 1708307 and 48 more]; PRKCB [PMID 1319997, 1374290, 1376928, 1599430, 1705565, 1708307 and 39 more]; PRKCD [PMID 1319997, 1374290, 1376928, 1599430, 1705565, 1708307 and 38 more]; PRKCE [PMID 1319997, 1374290, 1376928, 1599430, 1705565, 1708307 and 38 more]; PRKCG [PMID 1319997, 1374290, 1376928, 1599430, 1705565, 1708307 and 35 more]; PRKCH [PMID 1319997, 1374290, 1376928, 1599430, 1705565, 1708307 and 32 more]; PRKCQ [PMID 1319997, 1374290, 1376928, 1599430, 1705565, 1708307 and 38 more]; PRRT2 [PMID 1319997, 1708307, 2558572, 3144974, 8125934, 8316840 and 22 more]; RASGRP1 [PMID 1319997, 1374290, 1376928, 1599430, 1705565, 1708307 and 40 more]; RASGRP2 [PMID 1319997, 1374290, 1376928, 1599430, 1705565, 1708307 and 34 more]; RRAS [PMID 1319997, 1708307, 2558572, 3144974, 8125934, 8316840 and 29 more]; TRPC3 [PMID 1319997, 1374290, 1376928, 1599430, 1705565, 1708307 and 36 more].
- BTK changes the state of ARFGAP1 [PMID 1319997, 1708307, 2558572, 3144974, 8125934, 8316840 and 21 more]; CALM1, CALM2, CALM3 [PMID 1319997, 1708307, 2558572, 3144974, 8125934, 8316840 and 23 more]; CHN2 [PMID 1319997, 1708307, 2558572, 3144974, 8125934, 8316840 and 21 more]; HRAS [PMID 1319997, 1379346, 1708307, 2558572, 3144974, 7637786 and 51 more]; KRAS [PMID 1319997, 1708307, 2558572, 3144974, 8125934, 8316840 and 23 more]; NFATC2 [PMID 1319997, 1708307, 2558572, 3144974, 8125934, 8316840 and 21 more]; NRAS [PMID 1319997, 1379346, 1708307, 2558572, 3144974, 8125934 and 31 more]; PRKCA [PMID 1319997, 1374290, 1376928, 1599430, 1705565, 1708307 and 54 more]; PRKCB [PMID 1319997, 1374290, 1376928, 1599430, 1705565, 1708307 and 45 more]; PRKCD [PMID 1319997, 1374290, 1376928, 1599430, 1705565, 1708307 and 54 more]; PRKCE [PMID 1319997, 1374290, 1376928, 1599430, 1705565, 1708307 and 45 more]; PRKCG [PMID 1319997, 1374290, 1376928, 1599430, 1705565, 1708307 and 35 more]; PRKCH [PMID 1319997, 1374290, 1376928, 1599430, 1705565, 1708307 and 32 more]; PRKCQ [PMID 1319997, 1374290, 1376928, 1599430, 1705565, 1708307 and 47 more]; PRRT2 [PMID 1319997, 1708307, 2558572, 3144974, 8125934, 8316840 and 22 more]; RASGRP1 [PMID 1319997, 1374290, 1376928, 1599430, 1705565, 1708307 and 48 more]; RASGRP2 [PMID 1319997, 1374290, 1376928, 1599430, 1705565, 1708307 and 42 more]; RRAS [PMID 1319997, 1708307, 2558572, 3144974, 8125934, 8316840 and 29 more]; TRPC3 [PMID 1319997, 1374290, 1376928, 1599430, 1705565, 1708307 and 43 more].
- Each of CD79A, CD79B changes the state of ARFGAP1 [PMID 1319997, 2558572, 3144974, 8474027, 9388229, 15143197 and 2 more]; CALM1, CALM2, CALM3 [PMID 1319997, 2558572, 3144974, 8474027, 12429574, 15143197 and 4 more]; CHN2 [PMID 1319997, 2558572, 3144974, 8474027, 15143197, 16452634 and 2 more]; HRAS [PMID 1319997, 1379346, 2558572, 3144974, 7637786, 7684828 and 32 more]; KRAS [PMID 1319997, 2558572, 3144974, 8474027, 10918068, 12782630 and 4 more]; NFATC2 [PMID 1319997, 2558572, 3144974, 8474027, 15117942, 15143197 and 2 more]; NRAS [PMID 1319997, 1379346, 2558572, 3144974, 8474027, 9228027 and 12 more]; PRKCA [PMID 1319997, 1374290, 1376928, 1599430, 1705565, 2011584 and 29 more]; PRKCB [PMID 1319997, 1374290, 1376928, 1599430, 1705565, 2011584 and 20 more]; PRKCD [PMID 1319997, 1374290, 1376928, 1599430, 1705565, 2011584 and 19 more]; PRKCE [PMID 1319997, 1374290, 1376928, 1599430, 1705565, 2011584 and 19 more]; PRKCG [PMID 1319997, 1374290, 1376928, 1599430, 1705565, 2011584 and 16 more]; PRKCH [PMID 1319997, 1374290, 1376928, 1599430, 1705565, 2011584 and 13 more]; PRKCQ [PMID 1319997, 1374290, 1376928, 1599430, 1705565, 2011584 and 19 more]; PRRT2 [PMID 1319997, 2558572, 3144974, 8474027, 10342794, 11532940 and 3 more]; RASGRP1 [PMID 1319997, 1374290, 1376928, 1599430, 1705565, 2011584 and 21 more]; RASGRP2 [PMID 1319997, 1374290, 1376928, 1599430, 1705565, 2011584 and 15 more]; RRAS [PMID 1319997, 2558572, 3144974, 8474027, 9228027, 10777492 and 10 more]; TRPC3 [PMID 1319997, 1374290, 1376928, 1599430, 1705565, 2011584 and 17 more].
- DNM1 changes the state of ARR3 [PMID 10085139, 12626493, 14976202, 15845539]; ARRB2 [PMID 8702597, 9726994, 10085139, 10196223, 10347185, 10623425 and 8 more]; TBXA2R [PMID 10085139, 12626493, 14976202, 15845539, 16956790].
- EDN1 changes the state of ARFGAP1 [PMID 1319997, 2558572, 3144974, 8474027, 9388229, 15143197 and 2 more]; CALM1 [PMID 1319997, 2558572, 3144974, 8474027, 12429574, 15143197 and 7 more]; CALM2, CALM3 [PMID 1319997, 2558572, 3144974, 8474027, 12429574, 15143197 and 4 more]; CHN2 [PMID 1319997, 2558572, 3144974, 8474027, 15143197, 16452634 and 2 more]; HRAS [PMID 1319997, 1379346, 2558572, 3144974, 7637786, 7684828 and 32 more]; KRAS [PMID 1319997, 2558572, 3144974, 8474027, 10918068, 12782630 and 4 more]; NFATC2 [PMID 1319997, 2558572, 3144974, 8474027, 15117942, 15143197 and 2 more]; NRAS [PMID 1319997, 1379346, 2558572, 3144974, 8474027, 9228027 and 12 more]; PRKCA [PMID 1319997, 2558572, 3144974, 8319594, 8474027, 8486706 and 10 more]; PRKCB, PRKCG [PMID 1319997, 2558572, 3144974, 8319594, 8474027, 9296496 and 4 more]; PRKCD [PMID 1319997, 2558572, 3144974, 7935392, 8319594, 8474027 and 8 more]; PRKCE [PMID 1319997, 2558572, 3144974, 7737351, 8319594, 8474027 and 8 more]; PRKCH [PMID 1319997, 2558572, 3144974, 8319594, 8474027, 15143197 and 2 more]; PRKCQ [PMID 1319997, 2558572, 3144974, 3919143, 8319594, 8474027 and 8 more]; PRRT2 [PMID 1319997, 2558572, 3144974, 8474027, 10342794, 11532940 and 3 more]; RASGRP1 [PMID 1319997, 2558572, 3144974, 8474027, 9819387, 15143197 and 3 more]; RASGRP2 [PMID 1319997, 2558572, 3144974, 8474027, 10918068, 14702343 and 3 more]; RRAS [PMID 1319997, 2558572, 3144974, 8474027, 9228027, 10777492 and 10 more]; TRPC3 [PMID 1319997, 2558572, 3144974, 8474027, 10677043, 15143197 and 2 more].
- Each of FYN, YES1 changes the state of EGF, EGFR [PMID 11160627, 17030621]; PRKCA [PMID 1334462, 1708307, 2196173, 8125934, 8316840, 8319594 and 26 more]; PRKCB [PMID 1334462, 1708307, 2196173, 8125934, 8316840, 8319594 and 20 more]; PRKCD [PMID 1334462, 1708307, 2196173, 7499357, 7935392, 8125934 and 35 more]; PRKCE [PMID 1334462, 1708307, 2196173, 7737351, 8125934, 8316840 and 25 more]; PRKCG [PMID 1708307, 8125934, 8316840, 8319594, 8903320, 9115251 and 16 more]; PRKCH [PMID 1708307, 8125934, 8316840, 8319594, 8903320, 9115251 and 14 more]; PRKCQ [PMID 1334462, 1708307, 2196173, 3919143, 8125934, 8316840 and 27 more].
- Each of GAB1, HSP90AB1, NOS2, NOS3, PTPN11 changes the state of CTNNA1, CTNNB1 [PMID 10376602, 10376603, 10908731, 11029009, 11029403, 11044445 and 14 more]; PRKG1 [PMID 10376602, 10376603, 10908731, 11029009, 11029403, 11044445 and 14 more].
- Each of GNA11, GNA14, GNA15, GNAQ changes the state of ARFGAP1 [PMID 1319997, 2558572, 3144974, 8474027, 9388229, 15143197 and 2 more]; ARR3 [PMID 10085139, 12626493, 14976202, 15845539]; ARRB2, TBXA2R [PMID 10085139, 12626493, 14976202, 15845539, 16956790]; CALM1, CALM2, CALM3 [PMID 1319997, 2558572, 3144974, 8474027, 12429574, 15143197 and 4 more]; CHN2 [PMID 1319997, 2558572, 3144974, 8474027, 15143197, 16452634 and 2 more]; HRAS [PMID 1319997, 1379346, 2558572, 3144974, 7637786, 7684828 and 32 more]; KRAS [PMID 1319997, 2558572, 3144974, 8474027, 10918068, 12782630 and 4 more]; NFATC2 [PMID 1319997, 2558572, 3144974, 8474027, 15117942, 15143197 and 2 more]; NRAS [PMID 1319997, 1379346, 2558572, 3144974, 8474027, 9228027 and 12 more]; PRKCA [PMID 1319997, 1333955, 1644792, 2550068, 2558572, 2841328 and 42 more]; PRKCB [PMID 1319997, 1333955, 1644792, 2550068, 2558572, 2841328 and 34 more]; PRKCD [PMID 1319997, 1333955, 1644792, 2550068, 2558572, 2841328 and 43 more]; PRKCE [PMID 1319997, 1333955, 1644792, 2550068, 2558572, 2841328 and 34 more]; PRKCG [PMID 1319997, 1333955, 1644792, 2550068, 2558572, 2841328 and 25 more]; PRKCH [PMID 1319997, 1333955, 1644792, 2550068, 2558572, 2841328 and 22 more]; PRKCQ [PMID 1319997, 1333955, 1644792, 2550068, 2558572, 2841328 and 36 more]; PRRT2 [PMID 1319997, 2558572, 3144974, 8474027, 10342794, 11532940 and 3 more]; RASGRP1 [PMID 1319997, 1333955, 1644792, 2550068, 2558572, 2841328 and 37 more]; RASGRP2 [PMID 1319997, 1333955, 1644792, 2550068, 2558572, 2841328 and 31 more]; RRAS [PMID 1319997, 2558572, 3144974, 8474027, 9228027, 10777492 and 10 more]; TRPC3 [PMID 1319997, 1333955, 1644792, 2550068, 2558572, 2841328 and 32 more].
- Each of GNA12, GNA13 changes the state of ARHGEF1 [PMID 9600933, 10480888, 11526402, 16595906].
- GNAI2 changes the state of LCK [PMID 2470098, 8642247, 9677202, 9692882, 9924026, 11160627 and 10 more]; SRC [PMID 11007482, 11029009, 11029403, 11160627, 11230698, 11369763 and 20 more].
- GNB1 changes the state of PIK3CG, PIK3R6 [PMID 7637810, 8086421, 8090789, 8382774, 9637919, 9722546 and 6 more].
- Each of GNB5, TGM2 changes the state of PLCB2 [PMID 10212262].
- GNG2 changes the state of PIK3CG, PIK3R6 [PMID 7637810, 8086421, 8090789, 8382774, 9637919, 9722546 and 6 more]; PLCB2 [PMID 1328213, 8316840, 10212262, 10766244, 10779527, 12039967 and 3 more].
- HCK changes the state of EGF [PMID 11160627]; PRKCA [PMID 1334462, 1708307, 2196173, 8125934, 8316840, 8319594 and 26 more]; PRKCB [PMID 1334462, 1708307, 2196173, 8125934, 8316840, 8319594 and 20 more]; PRKCD [PMID 1334462, 1708307, 2196173, 7499357, 7935392, 8125934 and 35 more]; PRKCE [PMID 1334462, 1708307, 2196173, 7737351, 8125934, 8316840 and 25 more]; PRKCG [PMID 1708307, 8125934, 8316840, 8319594, 8903320, 9115251 and 16 more]; PRKCH [PMID 1708307, 8125934, 8316840, 8319594, 8903320, 9115251 and 14 more]; PRKCQ [PMID 1334462, 1708307, 2196173, 3919143, 8125934, 8316840 and 27 more].
- HSP90AA1 changes the state of CTNNA1, CTNNB1 [PMID 10376602, 10376603, 10908731, 11029009, 11029403, 11044445 and 14 more]; PRKG1 [PMID 10376602, 10376603, 10908731, 11029009, 11029403, 11044445 and 14 more]; RHOA [PMID 1374684, 1381348, 2466336, 2833705, 7543144, 7624799 and 141 more].
- INPP5D changes the state of ARFGAP1 [PMID 1319997, 2558572, 3144974, 8474027, 9388229, 15143197 and 2 more]; CALM1, CALM2, CALM3 [PMID 1319997, 2558572, 3144974, 8474027, 12429574, 15143197 and 4 more]; CHN2 [PMID 1319997, 2558572, 3144974, 8474027, 15143197, 16452634 and 2 more]; HRAS [PMID 1319997, 1379346, 2558572, 3144974, 7637786, 7684828 and 47 more]; KRAS [PMID 1319997, 2558572, 3144974, 8474027, 10918068, 12782630 and 4 more]; NFATC2 [PMID 1319997, 2558572, 3144974, 8474027, 15117942, 15143197 and 2 more]; NRAS [PMID 1319997, 1379346, 2558572, 3144974, 8474027, 9228027 and 12 more]; PRKCA [PMID 1319997, 1334462, 2196173, 2558572, 3144974, 8319594 and 14 more]; PRKCB [PMID 1319997, 1334462, 2196173, 2558572, 3144974, 8319594 and 8 more]; PRKCD [PMID 1319997, 1334462, 2196173, 2558572, 3144974, 7499357 and 22 more]; PRKCE [PMID 1319997, 1334462, 2196173, 2558572, 3144974, 7737351 and 13 more]; PRKCG [PMID 1319997, 2558572, 3144974, 8319594, 8474027, 9296496 and 4 more]; PRKCH [PMID 1319997, 2558572, 3144974, 8319594, 8474027, 15143197 and 2 more]; PRKCQ [PMID 1319997, 1334462, 2196173, 2558572, 3144974, 3919143 and 15 more]; PRRT2 [PMID 1319997, 2558572, 3144974, 8474027, 10342794, 11532940 and 3 more]; RASGRP1 [PMID 1319997, 1334462, 2196173, 2558572, 3144974, 8474027 and 9 more]; RASGRP2 [PMID 1319997, 1334462, 2196173, 2558572, 3144974, 8474027 and 9 more]; RRAS [PMID 1319997, 2558572, 3144974, 8474027, 9228027, 10777492 and 10 more]; TRPC3 [PMID 1319997, 1334462, 2196173, 2558572, 3144974, 8474027 and 7 more].
- LCK changes the state of EGF [PMID 11160627]; PRKCA [PMID 1708307, 1883394, 8125934, 8316840, 8319594, 8486706 and 37 more]; PRKCB [PMID 1708307, 1883394, 7737351, 8125934, 8316840, 8319594 and 34 more]; PRKCD [PMID 1708307, 1883394, 7935392, 8125934, 8316840, 8319594 and 38 more]; PRKCE [PMID 1708307, 7737351, 8125934, 8316840, 8319594, 8486706 and 20 more]; PRKCG [PMID 1708307, 1883394, 8125934, 8316840, 8319594, 8903320 and 31 more]; PRKCH [PMID 1708307, 8125934, 8316840, 8319594, 8903320, 9115251 and 14 more]; PRKCQ [PMID 1708307, 3919143, 8125934, 8316840, 8319594, 8903320 and 24 more]; RHOA [PMID 1374684, 1381348, 2466336, 2833705, 7543144, 7624799 and 141 more].

Genes (92): AKT1, ARFGAP1, ARHGEF1, ARR3, ARRB2, BCL6, BCR, BLK, BLNK, BTK, CALM1, CALM2, CALM3, CD79A, CD79B, CHN2, CTNNA1, CTNNB1, DNM1, EDN1, EDNRA, EDNRB, EGF, EGFR, FGR, FYN, GAB1, GNA11, GNA12, GNA13, GNA14, GNA15, GNAI2, GNAQ, GNB1, GNB5, GNG2, GRK2, GRK3, HCK, HRAS, HSP90AA1, HSP90AB1, ICAM1, INPP5D, KRAS, LCK, LYN, MAPK11, MAPK14, NFATC2, NHERF1, NOS2, NOS3, NRAS, PIK3CG, PIK3R6, PLCB1, PLCB2, PLCB3, PLCG1, PLCG2, PRKACA, PRKCA, PRKCB, PRKCD, PRKCE, PRKCG, PRKCH, PRKCQ, PRKCZ, PRKG1, PRRT2, PTGDR, PTGIR, PTK2B, PTPN11, RAB11A, RAC1, RASGRP1, RASGRP2, RHOA, ROCK1, RRAS, SELE, SRC, SYK, TBXA2R, TGM2, TRPC3, VCAM1, YES1
Small molecules (11): 1D-myo-inositol 1,4,5-trisphosphate; 3',5'-cyclic GMP; Ca ++; GTP; L-arginine; L-citrulline; nitric oxide; prostaglandin D2; prostaglandin I2; sphingosine 1-phosphate; thromboxane A2